PLP4, PATATIN-like protein 4 (Arabidopsis thaliana)
===================================================

Lipid-related gene in the LIPID MAPS Proteome Database (LMP010732). Gene ID 829859. UniProt O23181.

Synonyms: AP22.16; AP22_16; AtPLAIVC; PATATIN-like protein 4; phospholipase A IVC; PLA V; PLP4
Alternate names: PATATIN-like protein 4
EC Number: 3.1.1.-
Summary: Patatin-related phospholipase A. Expressed in the floral gynaecium and is induced by abscisic acid (ABA) or phosphate deficiency in roots.
Disruption Phenotype: No visible phenotype under normal growth conditions, but mutant plants exhibit an impaired response to phosphate deficiency during root development. {ECO:0000269 PubMed:20053799}.
Function: Possesses non-specific lipolytic acyl hydrolase (LAH) activity. Catalyzes the hydrolysis of the neutral lipids monogalactosyldiacylglycerol (MGDG), digalactosyldiacylglycerol (DGDG) and phosphatidylglycerol (PG), and less efficiently the polar lipids phosphatidylcholine (PC) and phosphatidylinositol (PI), but not the storage lipid triacylglycerol (TAG). May play a role in root development. {ECO:0000269 PubMed:20053799}.
Induction: By abscisic acid (ABA) or phosphate deficiency in roots. {ECO:0000269 PubMed:20053799}.
Similarity: Belongs to the patatin family. {ECO:0000305}.
Similarity: Contains 1 patatin domain. {ECO:0000305}.
Subcellular Location: Cytoplasm {ECO:0000269 PubMed:12226489}.
Tissue Specificity: Expressed specifically in the stigma, ovary and funiculus of the ovary. {ECO:0000269 PubMed:12226489, ECO:0000269 PubMed:20053799}.
GO function: acylglycerol lipase activity (IDA); phospholipase activity (IDA)
GO process: defense response (IEA); lipid catabolic process (IEA); response to abscisic acid (IDA)
GO component: cytoplasm (IEA)
Domains: Acyl transferase/acyl hydrolase/lysophospholipase; Patatin/Phospholipase A2-related